DHX9
Type: protein
Organism: Homo sapiens
Identifier: Q08211
Protein name: ATP-dependent RNA helicase A

Curated causal relations that act on it:
AKAP8L (A-kinase anchor protein 8-like) up-regulates the activity of DHX9 by binding.
  Evidence (PMID 11402034; Homo sapiens): We report evidence for a novel nuclear export signal in HAP95 and showed that the domains involved in RHA binding and nuclear localization are required for CTE activation. Finally, we showed that HAP95 synergizes significantly with RHA on CTE-mediated reporter gene expression and promotes nuclear export of unspliced mRNA in transfected cells. Taken together, these data support the proposal that HAP95 specifically facilitates CTE-mediated gene expression by directly binding to RHA.

LARP6 (La-related protein 6) up-regulates the activity of DHX9 by binding.
  Evidence (PMID 22190748; Homo sapiens, HEK-293 cell): La ribonucleoprotein domain family member 6 (LARP6) is the protein that binds 5' SL with high affinity and specificity and coordinates their translation. Here we show that RNA helicase A (RHA) is tethered to the 5' SL of collagen mRNAs by interaction with the C-terminal domain of LARP6.

MYD88 (Myeloid differentiation primary response protein MyD88) up-regulates the activity of DHX9 by binding.
  Evidence (PMID 20696886; Homo sapiens, dendritic cell): We further showed that both DHX9 and DHX36 are localized within the cytosol and are directly bound to the Toll-interleukin receptor domain of MyD88 via their helicase-associated domain 2 and DUF domains. This study demonstrates that DHX9/DHX36 represent the MyD88-dependent DNA sensors in the cytosol of pDCs and suggests a much broader role for DHX helicases in viral sensing.

FUS (RNA-binding protein FUS) down-regulates the activity of DHX9 by relocalization.
  Evidence (PMID 27460707; Homo sapiens, SH-SY5Y cell; P35637:p.Pro525Leu (mutation causing interaction)): We found that ALS mutants of FUS co-localized with Caprin-1, DDX3X, and DHX9 in cytoplasmic inclusions that could lead to the mis-regulation of their respective pathways, providing further clues to the mechanism of ALS pathogenesis. FUS interacting proteins were sequestered into the cytoplasmic mutant FUS inclusions that could lead to their mis-regulation or loss of function, contributing to ALS pathogenesis.   We also demonstrated the co-localization of DHX9, DDX3X and Caprin-1 with cytoplasmic EGFP-P525L mutant FUS inclusions in primary cortical neurons